MNXR189791: phosphatidylinositol-3,4,5-trisphosphate 5-phosphatase

Reaction: a 1,2-diacyl-sn-glycero-3-phospho-(1D-myo-inositol-3,4-bisphosphate) + phosphate = a 1,2-diacyl-sn-glycero-3-phospho-(1D-myo-inositol-3,4,5-trisphosphate) + H2O
Mass and charge balanced.
EC numbers: 3.1.3.86 (phosphatidylinositol-3,4,5-trisphosphate 5-phosphatase)

The same reaction in each source database:
- Rhea 25528: a 1,2-diacyl-sn-glycero-3-phospho-(1D-myo-inositol-3,4,5-trisphosphate) + H2O = a 1,2-diacyl-sn-glycero-3-phospho-(1D-myo-inositol-3,4-bisphosphate) + phosphate
